Relations of Homo sapiens LY6G6F in Comparative Toxicogenomics Database, through Pathway Commons

LY6G6F is affected by benzo[a]pyrene [PMID 27901495].